Causal activity model. Organism: Homo sapiens.

1. cysteine-type endopeptidase activity, enabled by ATG4B [PMID 21177865]
   input: MAP1LC3A [PMID 21177865]; MAP1LC3B [PMID 21177865]; MAP1LC3C [PMID 21177865]; GABARAPL2 [PMID 21177865]; GABARAPL1 [PMID 21177865]; GABARAP [PMID 21177865]
   occurs in: autophagosome membrane [PMID 34562084]
   part of: autophagosome assembly [PMID 21177865]
   directly positively regulates (+) step 28 (MAP1LC3A phospholipid binding) [PMID 21177865]; step 27 (MAP1LC3B phosphatidylethanolamine binding) [PMID 21177865]; step 26 (MAP1LC3C phosphatidylethanolamine binding) [PMID 21177865]; step 25 (GABARAP phosphatidylethanolamine binding) [PMID 21177865]; step 24 (GABARAPL1 phospholipid binding) [PMID 21177865]; step 23 (GABARAPL2 phosphatidylethanolamine binding) [PMID 21177865]
2. cysteine-type endopeptidase activity, enabled by ATG4C [PMID 21177865]
   input: MAP1LC3A [PMID 21177865]; MAP1LC3B [PMID 21177865]; MAP1LC3C [PMID 21177865]; GABARAPL2 [PMID 21177865]
   part of: autophagosome assembly [PMID 21177865]
   directly positively regulates (+) step 28 (MAP1LC3A phospholipid binding) [PMID 21177865]; step 27 (MAP1LC3B phosphatidylethanolamine binding) [PMID 21177865]; step 26 (MAP1LC3C phosphatidylethanolamine binding) [PMID 21177865]; step 23 (GABARAPL2 phosphatidylethanolamine binding) [PMID 21177865]
3. cysteine-type exopeptidase activity, enabled by ATG4D [PMID 21177865]
   input: MAP1LC3A [PMID 21177865]; MAP1LC3B [PMID 21177865]; MAP1LC3C [PMID 21177865]; GABARAPL2 [PMID 21177865]
   part of: autophagosome assembly [PMID 21177865]
   directly positively regulates (+) step 28 (MAP1LC3A phospholipid binding) [PMID 21177865]; step 27 (MAP1LC3B phosphatidylethanolamine binding) [PMID 21177865]; step 26 (MAP1LC3C phosphatidylethanolamine binding) [PMID 21177865]; step 23 (GABARAPL2 phosphatidylethanolamine binding) [PMID 21177865]
4. cysteine-type peptidase activity, enabled by ATG4A [PMID 21177865]
   input: GABARAP [PMID 21177865]; GABARAPL1 [PMID 21177865]; GABARAPL2 [PMID 21177865]
   part of: autophagosome assembly [PMID 21177865]
   directly positively regulates (+) step 25 (GABARAP phosphatidylethanolamine binding) [PMID 21177865]; step 24 (GABARAPL1 phospholipid binding) [PMID 21177865]; step 23 (GABARAPL2 phosphatidylethanolamine binding) [PMID 21177865]
5. kinase activator activity, enabled by ATG13 [PMID 19225151]
   input: ULK1 [PMID 19225151]
   occurs in: GO:7770114 [PMID 19597335]
   part of: autophagosome assembly [PMID 19225151]
   directly positively regulates (+) step 11 (ULK1 protein serine/threonine kinase activity) [PMID 19225151]
6. Atg12 activating enzyme activity, enabled by ATG7 [PMID 22170151]
   input: ATG12 [PMID 22170151]
   occurs in: phagophore assembly site [GO_REF:0000033]
   part of: autophagosome assembly [PMID 22170151]
   provides input for step 7 (ATG10 Atg12 conjugating enzyme activity)
7. Atg12 conjugating enzyme activity, enabled by ATG10 [PMID 16963840]
   input: ATG5 [PMID 16963840]
   part of: autophagosome assembly [PMID 16963840]
   directly positively regulates (+) step 22 (ATG5 Atg8-family ligase activity) [PMID 16963840]
8. protein serine/threonine kinase activity, enabled by MTOR [PMID 23524951]
   input: AMBRA1 [PMID 23524951]
   part of: regulation of autophagosome assembly [PMID 23524951]
   directly negatively regulates (-) step 13 (AMBRA1 ubiquitin-like ligase-substrate adaptor activity) [PMID 23524951]
9. Atg8 activating enzyme activity, enabled by ATG7 [GO_REF:0000033]
   occurs in: phagophore assembly site [GO_REF:0000033]
   provides input for step 10 (ATG3 Atg8-family conjugating enzyme activity) [GO_REF:0000033]
10. Atg8-family conjugating enzyme activity, enabled by ATG3 [PMID 33446636]
   occurs in: phagophore assembly site [GO_REF:0000033]
   part of: autophagosome assembly [PMID 33446636]
   provides input for step 22 (ATG5 Atg8-family ligase activity)
11. protein serine/threonine kinase activity, enabled by ULK1 [PMID 20921139]
   input: AMBRA1 [PMID 20921139]; BECN1 [PMID 23685627]; ATG14 [PMID 27046250]
   occurs in: omegasome membrane [PMID 22885598]
   part of: autophagosome assembly [PMID 28890335]
   directly positively regulates (+) step 20 (RB1CC1 protein-membrane adaptor activity) [PMID 20921139]; step 13 (AMBRA1 ubiquitin-like ligase-substrate adaptor activity) [PMID 20921139]; step 15 (BECN1 protein-macromolecule adaptor activity) [PMID 23685627]; step 12 (ATG14 protein-membrane adaptor activity) [PMID 27046250]
12. protein-membrane adaptor activity, enabled by ATG14 [PMID 20713597]
   input: BECN1 [PMID 20713597]; PIK3C3 [PMID 20713597]
   occurs in: phagophore assembly site [PMID 20713597]
   part of: autophagosome assembly [PMID 20713597]
   directly positively regulates (+) step 15 (BECN1 protein-macromolecule adaptor activity) [PMID 20713597]; step 16 (PIK3C3 1-phosphatidylinositol-3-kinase activity) [PMID 20713597]
13. ubiquitin-like ligase-substrate adaptor activity, enabled by AMBRA1 [PMID 23524951]
   occurs in: cytoplasm [PMID 21358617]
   part of: autophagosome assembly [PMID 23524951]
   directly positively regulates (+) step 14 (TRAF6 ubiquitin protein ligase activity) [PMID 23524951]
14. ubiquitin protein ligase activity, enabled by TRAF6 [PMID 23524951]
   input: ULK1 [PMID 23524951]; BECN1 [PMID 20501938]
   part of: autophagosome assembly [PMID 23524951]
   directly positively regulates (+) step 11 (ULK1 protein serine/threonine kinase activity) [PMID 23524951]; step 15 (BECN1 protein-macromolecule adaptor activity) [PMID 20501938]
15. protein-macromolecule adaptor activity, enabled by BECN1 [PMID 25891078]
   occurs in: phagophore assembly site [GO_REF:0000033]
   part of: autophagosome assembly [PMID 25891078]
   directly positively regulates (+) step 16 (PIK3C3 1-phosphatidylinositol-3-kinase activity) [PMID 25891078]
16. 1-phosphatidylinositol-3-kinase activity, enabled by PIK3C3 [PMID 7628435]
   1-phosphatidyl-1D-myo-inositol(1-) => 1-phosphatidyl-1D-myo-inositol 3-phosphate(3-) [PMID 7628435]
   occurs in: phagophore assembly site [GO_REF:0000033]
   part of: autophagosome assembly [PMID 33637724]
17. protein-macromolecule adaptor activity, enabled by WIPI1 [PMID 28561066]
   input: 1-phosphatidyl-1D-myo-inositol 3-phosphate(3-) [PMID 30952800]
   occurs in: phagophore assembly site [PMID 28561066]
   part of: autophagosome assembly [PMID 28561066]
   directly positively regulates (+) step 19 (ATG2A lipid transfer activity) [PMID 28561066]; step 18 (ATG2B lipid transfer activity) [PMID 28561066]
18. lipid transfer activity, enabled by ATG2B [PMID 31721365]
   input: 1-phosphatidyl-1D-myo-inositol 3-phosphate(3-) [PMID 30952800]
   occurs in: phagophore assembly site [GO_REF:0000033]
   part of: autophagosome assembly [GO_REF:0000033]
19. lipid transfer activity, enabled by ATG2A [PMID 30952800]
   input: 1-phosphatidyl-1D-myo-inositol 3-phosphate(3-) [PMID 30952800]
   occurs in: phagophore assembly site [GO_REF:0000033]
   part of: autophagosome assembly [PMID 28561066]
20. protein-membrane adaptor activity, enabled by RB1CC1 [PMID 23392225]
   input: ATG16L1 [PMID 23392225]
   occurs in: phagophore assembly site [PMID 28561066]
   part of: autophagosome assembly [PMID 23392225]
   directly positively regulates (+) step 21 (ATG16L1 protein-membrane adaptor activity) [PMID  23392225]
21. protein-membrane adaptor activity, enabled by ATG16L1 [PMID 30778222]
   input: ATG12 [PMID 30778222]; ATG5 [PMID 30778222]
   occurs in: autophagosome membrane [PMID 29317426]
   part of: autophagosome assembly [PMID 30778222]
   directly positively regulates (+) step 22 (ATG5 Atg8-family ligase activity) [PMID 30778222]
22. Atg8-family ligase activity, enabled by ATG5 [PMID 23202584]
   occurs in: autophagosome [PMID 15292400]
   part of: autophagosome assembly [PMID 23202584]
   directly positively regulates (+) step 28 (MAP1LC3A phospholipid binding); step 27 (MAP1LC3B phosphatidylethanolamine binding); step 26 (MAP1LC3C phosphatidylethanolamine binding); step 25 (GABARAP phosphatidylethanolamine binding); step 24 (GABARAPL1 phospholipid binding); step 23 (GABARAPL2 phosphatidylethanolamine binding)
23. phosphatidylethanolamine binding, enabled by GABARAPL2 [PMID 15169837]
   occurs in: autophagosome membrane [PMID 15169837]
   part of: autophagosome assembly [GO_REF:0000033]
24. phospholipid binding, enabled by GABARAPL1 [PMID 20404487]
   occurs in: autophagosome membrane [GO_REF:0000033]
   part of: autophagosome assembly [GO_REF:0000033]
25. phosphatidylethanolamine binding, enabled by GABARAP [PMID 15169837]
   occurs in: autophagosome membrane [PMID 15169837]
   part of: autophagosome assembly [GO_REF:0000033]
26. phosphatidylethanolamine binding, enabled by MAP1LC3C [PMID 12740394]
   occurs in: autophagosome membrane [GO_REF:0000033]
   part of: autophagosome assembly [GO_REF:0000033]
27. phosphatidylethanolamine binding, enabled by MAP1LC3B [PMID 15355958]
   occurs in: autophagosome membrane [GO_REF:0000033]
   part of: autophagosome assembly [GO_REF:0000033]
28. phospholipid binding, enabled by MAP1LC3A [PMID 15187094]
   occurs in: autophagosome membrane [GO_REF:0000033]
   part of: autophagosome assembly [PMID 24290141]

Gene products: AMBRA1, ATG10, ATG12, ATG13, ATG14, ATG16L1, ATG2A, ATG2B, ATG3, ATG4A, ATG4B, ATG4C, ATG4D, ATG5, ATG7, BECN1, GABARAP, GABARAPL1, GABARAPL2, MAP1LC3A, MAP1LC3B, MAP1LC3C, MTOR, PIK3C3, RB1CC1, TRAF6, ULK1, WIPI1

Model: Autophagosome assembly (Human)